Candidate Homo sapiens genes, from OCR of the figure and alias matching: TGFBR1, SMAD2, SMAD3, SMAD4, SMAD1, SMAD5

Caption: Signalling scheme of the TGFβ‐SMAD signalling pathway. TGF‐β is initially secreted in an inactive form and activated in an integrin‐dependent manner. Activated TGF‐β ligands bind TGF‐β type II receptors (TGFβRII), transmembrane receptors with serine/threonine kinase activity. Interactions between TGF‐β and TβRII cause recruitment and phosphorylation of TGF‐β type I receptors (TGFβRI). Activated TGFβRIs phosphorylate SMAD2 and SMAD3, which form heterodimers, and then trimers with SMAD4. SMAD protein complexes translocate to the nucleus and influence the TGF‐β target gene expression
Paper: In Silico–Designed TGFβRI/TGFβRII Receptor Complex Peptide Inhibitors Exhibit Biological Activity In Vitro. Jacek Plichta, et al. J Cell Mol Med. 2025 Apr;29(8). PMC12005349, F1
Pathway figure: Signalling scheme of the TGFB‐SMAD signalling pathway
